A KEGG ortholog group

## Reactions catalysed
UDP-glucose + (S)-4-Hydroxymandelonitrile <=> UDP + Dhurrin (R04296)
UDP-glucose + Cyanohydrin <=> Cyanoglycoside + UDP (R04948)

## Pathways
Cyanoamino acid metabolism (map00460)
Metabolic pathways (map01100)
Biosynthesis of secondary metabolites (map01110)

## Modules
Cyanogenic glycoside biosynthesis, tyrosine => dhurrin (M00369)

## Functional classification
KEGG Orthology (KO) > Brite Hierarchies > Protein families: metabolism > Glycosyltransferases
Enzymes > 2. Transferases > 2.4  Glycosyltransferases > 2.4.1  Hexosyltransferases > 2.4.1.85  this ortholog
Glycosyltransferases > Others > Hydrophobic molecule

The ortholog described above: cyanohydrin beta-glucosyltransferase
KEGG ortholog K13030
Symbol: UGT85B1
EC: 2.4.1.85

## Cross-references
GO: 0047792
CAZy: GT1

## References
Jones PR et al. The UDP-glucose:p-hydroxymandelonitrile-O-glucosyltransferase that catalyzes the last step in synthesis of the cyanogenic glucoside dhurrin in Sorghum bicolor. Isolation, cloning, heterologous expression, and substrate specificity. J Biol Chem 274:35483-91 (1999) doi:10.1074/jbc.274.50.35483
